pklr (ZFIN:ZDB-GENE-010907-1)
Organism: Danio rerio
Type: Gene Ontology causal activity model

Annotated activities:
- pklr acts causally upstream of or within liver development [PMID 23813869]